Musca-aurin-II
KEGG compound C08560
Also called: Muscaaurin II

[Properties]
- Formula: C18H16N2O10
- Exact mass: 420.0805
- Mol weight: 420.33

[Classification]
- Phytochemical compounds > Amino acid related compounds > Betalains > Betaxanthins

[Cross-references]
- CAS: 12624-17-8
- PubChem: 10753
- KNApSAcK: C00001600
- NIKKAJI: J2.766.283H
